Sulfates
Homo sapiens, Comparative Toxicogenomics Database, MeSH D013431

Sulfates affects the methylation of promoter:
- MAP3K11, MAP3K7, MAP4K1, MAP4K4, MAPK10, MAPK13, MAPK9, MAPKAPK2, RPS6KA3, RPS6KB1, STAT1, TGFB1 (PMID 25395096)

Sulfates results in decreased activity of protein:
- CA1, CA2, CA4, CA9 (PMID 15664814)

Sulfates affects the expression of protein:
- ICAM1, VCAM1 (PMID 21600003)

Sulfates results in increased expression of protein:
- CXCL8 (PMID 18464055)

Interactions in context:
- [DGCR8 gene SNP affects the susceptibility to [Air Pollutants results in increased abundance of Sulfates]] which affects the expression of MIR1-1 (PMID 24257509)
- [DGCR8 gene SNP affects the susceptibility to [Air Pollutants results in increased abundance of Sulfates]] which affects the expression of MIR135A1 (PMID 24257509)
- GEMIN4 SNP affects the reaction [Sulfates affects the expression of ICAM1 protein] (PMID 21600003)
- GEMIN4 SNP affects the reaction [Sulfates affects the expression of VCAM1 protein] (PMID 21600003)
- [Air Pollutants results in increased abundance of Sulfates] which results in decreased methylation of ICAM1 promoter (PMID 24385016)
- [[Air Pollutants results in increased abundance of Sulfates] which results in decreased methylation of ICAM1 promoter] which affects the expression of ICAM1 protein (PMID 24385016, 24385016)
- [Soot co-treated with Sulfates] affects the methylation of MAP2K1 promoter (PMID 25395096)
- [Soot co-treated with Sulfates] affects the methylation of MAP2K5 promoter (PMID 25395096)
- [Soot co-treated with Sulfates] affects the methylation of MAP2K6 promoter (PMID 25395096)
- [Soot co-treated with Sulfates] affects the methylation of MAP3K14 promoter (PMID 25395096)
- [Soot co-treated with Sulfates] affects the methylation of MAP4K1 promoter (PMID 25395096)
- [Soot co-treated with Sulfates] affects the methylation of MAP4K4 promoter (PMID 25395096)
- [Soot co-treated with Sulfates] affects the methylation of MAPK10 promoter (PMID 25395096)
- [Soot co-treated with Sulfates] affects the methylation of MAPK9 promoter (PMID 25395096)
- [Soot co-treated with Sulfates] affects the methylation of MEF2A promoter (PMID 25395096)
- [Soot co-treated with Sulfates] affects the methylation of MYC promoter (PMID 25395096)
- [Soot co-treated with Sulfates] affects the methylation of PAK1 promoter (PMID 25395096)
- [Soot co-treated with Sulfates] affects the methylation of RELA promoter (PMID 25395096)
- [Soot co-treated with Sulfates] affects the methylation of RPS6KB1 promoter (PMID 25395096)
- SLC13A1 protein results in increased uptake of Sulfates (PMID 16729303)
- SLC4A1 protein polymorphism results in decreased transport of Sulfates (PMID 16227998)
- [Soot co-treated with Sulfates] affects the methylation of STAT1 promoter (PMID 25395096)
- [Air Pollutants results in increased abundance of Sulfates] which results in increased secretion of TNF protein (PMID 39156153)

Effects on cell and tissue processes:
- Sulfates affects DNA methylation, in Leukocytes (PMID 23566092)
- Sulfates affects heart contraction, in Heart (PMID 18091001)
- Sulfates affects methylation, in Blood (PMID 25395096)
- [[Air Pollutants results in increased abundance of Sulfates] which results in increased positive regulation of cytokine production involved in inflammatory response] which results in increased secretion of TNF protein, in Kidney, Serum (PMID 39156153)
- [Air Pollutants results in increased abundance of Sulfates] which results in increased positive regulation of receptor signaling pathway via JAK-STAT, in Kidney (PMID 39156153)
- [Air Pollutants results in increased abundance of Sulfates] which results in increased positive regulation of tumor necrosis factor-mediated signaling pathway, in Kidney (PMID 39156153)
- [[Air Pollutants results in increased abundance of Sulfates] which results in increased positive regulation of tumor necrosis factor production] which results in increased secretion of TNF protein, in Serum (PMID 39156153)
